MNXR137495: Elongation-1-for-keto-meroacid-1

Reaction: cis-19-C40oyl-ACP (MNXM10970) + 9 CO2 (MNXM13) + 9 NADP(+) (MNXM5) + 9 ACP (MNXM740696) + 9 NAD(+) (MNXM8) + 9 H2O (WATER) = 9 NADH (MNXM10) + cis-19-docosanoyl-ACP (MNXM7182) + 9 Malonyl-acyl-carrierprotein- (MNXM731940) + 9 NADPH (MNXM738702)
Not balanced or not checked.
Compounds:
- cis-19-C40oyl-ACP (MNXM10970; seedM:cpd16919)
- CO2 (MNXM13; chebi:16526), CO2, charge 0, SMILES O=C=O
- NADP(+) (MNXM5; chebi:58349), C21H25N7O17P3, charge -3, SMILES NC(=O)C1=CC=C[N+]([C@@H]2O[C@H](COP(=O)([O-])OP(=O)([O-])OC[C@H]3O[C@@H](N4C=NC5=C4N=CN=C5N)[C@H](OP(=O)([O-])[O-])[C@@H]3O)[C@@H](O)[C@H]2O)=C1
- ACP (MNXM740696; seedM:cpd11493)
- NAD(+) (MNXM8; chebi:57540), C21H26N7O14P2, charge -1, SMILES NC(=O)C1=CC=C[N+]([C@@H]2O[C@H](COP(=O)([O-])OP(=O)([O-])OC[C@H]3O[C@@H](N4C=NC5=C4N=CN=C5N)[C@H](O)[C@@H]3O)[C@@H](O)[C@H]2O)=C1
- H2O (WATER; mnx:WATER), H2O, charge 0, SMILES [H]O[H]
- NADH (MNXM10; chebi:57945), C21H27N7O14P2, charge -2, SMILES NC(=O)C1=CN([C@@H]2O[C@H](COP(=O)([O-])OP(=O)([O-])OC[C@H]3O[C@@H](N4C=NC5=C4N=CN=C5N)[C@H](O)[C@@H]3O)[C@@H](O)[C@H]2O)C=CC1
- cis-19-docosanoyl-ACP (MNXM7182; seedM:cpd16911)
- Malonyl-acyl-carrierprotein- (MNXM731940; seedM:cpd11492)
- NADPH (MNXM738702; chebi:57783), C21H26N7O17P3, charge -4, SMILES NC(=O)C1=CN([C@@H]2O[C@H](COP(=O)([O-])OP(=O)([O-])OC[C@H]3O[C@@H](N4C=NC5=C4N=CN=C5N)[C@H](OP(=O)([O-])[O-])[C@@H]3O)[C@@H](O)[C@H]2O)C=CC1

The same reaction in each source database:
- ModelSEED rxn13452 (Elongation-1-for-keto-meroacid-1; EL1KMER1): 9 NADH + 9 NADPH + 18 H+ + 9 Malonyl-acyl-carrierprotein- + cis-19-docosanoyl-ACP = 9 H2O + 9 NAD + 9 NADP + 9 CO2 + 9 ACP + cis-19-C40oyl-ACP
